# Amino acid
KEGG compound C00045
Also called: Amino acids

Properties:
Formula: C2H4NO2R

Reactions:
Leukotriene C4 + Amino acid <=> Leukotriene D4 + 5-L-Glutamyl amino acid (R03867, EC 2.3.2.2)
(5-L-Glutamyl)-peptide + Amino acid <=> Peptide + 5-L-Glutamyl amino acid (R04159, EC 2.3.2.2)
5-Hydroxykynurenine + 2-Oxo acid <=> 4-(2-Amino-5-hydroxyphenyl)-2,4-dioxobutanoate + Amino acid (R04913, EC 2.6.1.-)
Amino acid + 2-Oxo acid <=> Amino acid + 2-Oxo acid (R08679)
Aliphatic oxo acid + Amino acid <=> Homoamino acid + 2-Oxo acid (R08683, EC 2.6.1.-)
Amino acid + 2 Oxygen + 2 NADPH + 2 H+ <=> Aldoxime + 2 NADP+ + 3 H2O + CO2 (R08684, EC 1.14.13.-)
Amino acid <=> Homoamino acid (R08792)
(S)-3-Acetyloctanal + Amino acid <=> 2-Methyl-3-n-amyl-dihydropyrrole + 2-Oxo acid (R11672, EC 2.6.1.-)

Pathways:
Glucosinolate biosynthesis (map00966)
Nitrogen cycle (map01310)

Comment:
Generic compound in reaction hierarchy

Cross-references:
PubChem: 3347
ChEBI: 33704
